Ectoine biosynthesis in Aliivibrio fischeri (strain MJ11) (Vibrio fischeri)

Class: Amine and polyamine biosynthesis

Sub-pathway: L-ectoine from L-aspartate 4-semialdehyde
Step 3 of 3: L-ectoine synthase, gene ectC (VFMJ11_A1235), UniProt B5EVR2, EC 4.2.1.108
  (2S)-4-acetamido-2-aminobutanoate = L-ectoine + H2O [RHEA:17281]
  Evidence for the pathway: by sequence model
